neuronal cell adhesion molecule
KEGG ortholog K06756
Symbol: NRCAM

## Pathways
Cell adhesion molecules (map04514)
IgSF CAM signaling (map04517)

## Diseases
Neurodevelopmental disorder with movement abnormalities or hypotonia (H02397)

## Functional classification
KEGG Orthology (KO) > Brite Hierarchies > Protein families: signaling and cellular processes > Cell adhesion molecules
Cell adhesion molecules > Immunoglobulin superfamily > L1 family

## Genes in model organisms
Homo sapiens (human): NRCAM
Mus musculus (house mouse): Nrcam
Drosophila melanogaster (fruit fly): Nrg
Caenorhabditis elegans (nematode): sax-7, lad-2
Rattus norvegicus (rat): Nrcam
Danio rerio (zebrafish): nrcamb, nrcama

## References
Lane RP et al. Characterization of a highly conserved human homolog to the chicken neural cell surface protein Bravo/Nr-CAM that maps to chromosome band 7q31. Genomics 35:456-65 (1996) PMID:8812479
Custer AW et al. The role of the ankyrin-binding protein NrCAM in node of Ranvier formation. J Neurosci 23:10032-9 (2003) doi:10.1523/JNEUROSCI.23-31-10032.2003
